Lipopolysaccharide biosynthesis in Nitratiruptor sp. (strain SB155-2)

Class: Bacterial outer membrane biogenesis

Member: 3-deoxy-manno-octulosonate cytidylyltransferase, gene kdsB (NIS_0993), UniProt A6Q3P4, EC 2.7.7.38
  3-deoxy-alpha-D-manno-oct-2-ulosonate + CTP = CMP-3-deoxy-beta-D-manno-octulosonate + diphosphate [RHEA:23448]
  Location: Cytoplasm
  Function: Activates KDO (a required 8-carbon sugar) for incorporation into bacterial lipopolysaccharide in Gram-negative bacteria.
  Evidence for the pathway: by sequence model
